INT 131
Homo sapiens, Comparative Toxicogenomics Database, MeSH C541917

INT 131 binds to protein:
- MED1 (PMID 28611668)
- PPARG (PMID 19452630)

INT 131 binds to protein modified form:
- MED1 (PMID 19452630)

INT 131 results in increased expression of mRNA:
- PPARG (PMID 19452630)

Interactions in context:
- [INT 131 binds to MED1 protein modified form] which binds to PPARG protein (PMID 19452630)
- INT 131 inhibits the reaction [[Rosiglitazone binds to MED1 protein modified form] which binds to PPARG protein] (PMID 19452630)
- INT 131 inhibits the reaction [Rosiglitazone binds to PPARG protein] (PMID 19452630)
- INT 131 inhibits the reaction [Rosiglitazone results in increased expression of PPARG mRNA] (PMID 19452630)
